2-(2-((1H-indole-2-carbonyl)amino)benzoylamino)-4-phenylbutyric acid
Homo sapiens, Comparative Toxicogenomics Database, MeSH C568460

Interactions in context:
- 2-(2-((1H-indole-2-carbonyl)amino)benzoylamino)-4-phenylbutyric acid inhibits the reaction [Bolton Hunter-cholecystokinin nonapeptide binds to CCKAR protein] (PMID 21728335)
